One subsystem of Published model iCR744, a genome-scale metabolic model of an organism that the file does not name: 4 reactions and 5 genes.
The model file names no subsystems; reactions are grouped by the subsystem or pathway that their identifiers have in BiGG, VMH, KEGG or MetaCyc, so a group may be only a fragment of its pathway.

1. fatty-acid--CoA ligase (hexadecanoate), EC 6.2.1.3
   atp + coa + hdca <=> amp + pmtcoa + ppi  (cytoplasm)
   Genes: Rfer_1006 or Rfer_0699 or Rfer_3284 or Rfer_4067

2. fatty-acid--CoA ligase (hexadecenoate)
   atp + coa + hdcea <=> amp + hdcoa + ppi  (cytoplasm)
   Genes: Rfer_3752

3. fatty-acid--CoA ligase (octadecanoate), EC 6.2.1.3
   atp + coa + ocdca <=> amp + ppi + strcoa  (cytoplasm)
   Genes: Rfer_1006 or Rfer_0699 or Rfer_3284 or Rfer_4067

4. fatty-acid--CoA ligase (octadecenoate)
   atp + coa + ocdcea <=> amp + odecoa + ppi  (cytoplasm)
   Genes: Rfer_1006 or Rfer_0699 or Rfer_3284 or Rfer_4067

Subsystem: Fatty acid activation